EC 2.3.1.130: galactarate O-hydroxycinnamoyltransferase

Reaction catalysed:
- galactarate + (E)-feruloyl-CoA = 2-O-[(E)-feruloyl]-D-galactarate + CoA
Comments:
- Sinapoyl-CoA and 4-coumaroyl-CoA can also act as donors.
Class: Transferases (EC 2.-.-.-) > Acyltransferases (EC 2.3.-.-) > Transferring groups other than amino-acyl groups (EC 2.3.1.-)
Rhea reactions: galactarate + (E)-feruloyl-CoA = 2-O-[(E)-feruloyl]-D-galactarate + CoA (RHEA:12997)
